ModelSEED biochemistry: compounds

trimethylated-mycocerosoyl-[mycocerosate synthase] (cpd42303): reaction: 6 NADPH + 9 H+ + 3 L-methylmalonyl-CoA + long-chain fatty acyl-[mycocerosate synthase] <=> 3 H2O + 6 NADP + 3 CoA + 3 CO2 + trimethylated-mycocerosoyl-[mycocerosate synthase] (rxn52944)
N-tetradecanoylglycyl-[protein] (cpd42307): reaction: Myristoyl-CoA + N-terminal glycyl-[protein] <=> CoA + H+ + N-tetradecanoylglycyl-[protein] (rxn48992)
N-terminal L-lysyl-[protein] (cpd42310): reaction: L-Leucyl-tRNA + N-terminal L-lysyl-[protein] <=> H+ + tRNA(Leu) + N-terminal L-leucyl-L-lysyl-[protein] (rxn48748)
N-terminal L-leucyl-L-lysyl-[protein] (cpd42311): reaction: L-Leucyl-tRNA + N-terminal L-lysyl-[protein] <=> H+ + tRNA(Leu) + N-terminal L-leucyl-L-lysyl-[protein] (rxn48748)
N-terminal L-leucyl-L-arginyl-[protein] (cpd42312): reaction: L-Leucyl-tRNA + N-terminal L-arginyl-[protein] <=> H+ + tRNA(Leu) + N-terminal L-leucyl-L-arginyl-[protein] (rxn52953)
N-terminal L-arginyl-[protein] (cpd42313): reaction: L-Leucyl-tRNA + N-terminal L-arginyl-[protein] <=> H+ + tRNA(Leu) + N-terminal L-leucyl-L-arginyl-[protein] (rxn52953)
17-(4-hydroxyphenyl)heptadecanoyl-[4-hydroxyphenylalkanoate synthase] (cpd42317): reaction: 16 NADPH + 24 H+ + 8 Malonyl-CoA + 4-hydroxyphenyl-[4-hydroxyphenylalkanoate synthase] <=> 8 H2O + 16 NADP + 8 CoA + 8 CO2 + 17-(4-hydroxyphenyl)heptadecanoyl-[4-hydroxyphenylalkanoate synthase] (rxn52964)
19-(4-hydroxyphenyl)nonadecanoyl-[4-hydroxyphenylalkanoate synthase] (cpd42318): reaction: 18 NADPH + 27 H+ + 9 Malonyl-CoA + 4-hydroxyphenyl-[4-hydroxyphenylalkanoate synthase] <=> 9 H2O + 18 NADP + 9 CoA + 9 CO2 + 19-(4-hydroxyphenyl)nonadecanoyl-[4-hydroxyphenylalkanoate synthase] (rxn52965)
N-terminal L-methionyl-L-aspartyl-[protein] (cpd42321): reaction: Acetyl-CoA + N-terminal L-methionyl-L-aspartyl-[protein] <=> CoA + H+ + N-terminal N(alpha)-acetyl-L-methionyl-L-aspartyl-[protein] (rxn52967)
N-terminal N(alpha)-acetyl-L-methionyl-L-aspartyl-[protein] (cpd42322): reaction: Acetyl-CoA + N-terminal L-methionyl-L-aspartyl-[protein] <=> CoA + H+ + N-terminal N(alpha)-acetyl-L-methionyl-L-aspartyl-[protein] (rxn52967)
N-terminal L-methionyl-L-asparaginyl-[protein] (cpd42323): reaction: Acetyl-CoA + N-terminal L-methionyl-L-asparaginyl-[protein] <=> CoA + H+ + N-terminal N(alpha)-acetyl-L-methionyl-L-asparaginyl-[protein] (rxn52968)
N-terminal N(alpha)-acetyl-L-methionyl-L-asparaginyl-[protein] (cpd42324): reaction: Acetyl-CoA + N-terminal L-methionyl-L-asparaginyl-[protein] <=> CoA + H+ + N-terminal N(alpha)-acetyl-L-methionyl-L-asparaginyl-[protein] (rxn52968)
N-terminal L-methionyl-L-glutamyl-[protein] (cpd42325): reaction: Acetyl-CoA + N-terminal L-methionyl-L-glutamyl-[protein] <=> CoA + H+ + N-terminal N(alpha)-acetyl-L-methionyl-L-glutamyl-[protein] (rxn52969)
N-terminal N(alpha)-acetyl-L-methionyl-L-glutamyl-[protein] (cpd42326): reaction: Acetyl-CoA + N-terminal L-methionyl-L-glutamyl-[protein] <=> CoA + H+ + N-terminal N(alpha)-acetyl-L-methionyl-L-glutamyl-[protein] (rxn52969)
N-terminal L-methionyl-L-glutaminyl-[protein] (cpd42327): reaction: Acetyl-CoA + N-terminal L-methionyl-L-glutaminyl-[protein] <=> CoA + H+ + N-terminal N(alpha)-acetyl-L-methionyl-L-glutaminyl-[protein] (rxn52970)
N-terminal N(alpha)-acetyl-L-methionyl-L-glutaminyl-[protein] (cpd42328): reaction: Acetyl-CoA + N-terminal L-methionyl-L-glutaminyl-[protein] <=> CoA + H+ + N-terminal N(alpha)-acetyl-L-methionyl-L-glutaminyl-[protein] (rxn52970)
N-terminal N(alpha)-acetylglycyl-[protein] (cpd42329): reaction: Acetyl-CoA + N-terminal glycyl-[protein] <=> CoA + H+ + N-terminal N(alpha)-acetylglycyl-[protein] (rxn52971)
N-terminal N(alpha)-acetyl-L-alanyl-[protein] (cpd42330): reaction: Acetyl-CoA + N-terminal L-alanyl-[protein] <=> CoA + H+ + N-terminal N(alpha)-acetyl-L-alanyl-[protein] (rxn52972)
N-terminal L-alanyl-[protein] (cpd42331): reaction: Acetyl-CoA + N-terminal L-alanyl-[protein] <=> CoA + H+ + N-terminal N(alpha)-acetyl-L-alanyl-[protein] (rxn52972)
N-terminal L-seryl-[protein] (cpd42332): reaction: Acetyl-CoA + N-terminal L-seryl-[protein] <=> CoA + H+ + N-terminal N(alpha)-acetyl-L-seryl-[protein] (rxn52973)
N-terminal N(alpha)-acetyl-L-seryl-[protein] (cpd42333): reaction: Acetyl-CoA + N-terminal L-seryl-[protein] <=> CoA + H+ + N-terminal N(alpha)-acetyl-L-seryl-[protein] (rxn52973)
N-terminal L-valyl-[protein] (cpd42334): reaction: Acetyl-CoA + N-terminal L-valyl-[protein] <=> CoA + H+ + N-terminal N(alpha)-acetyl-L-valyl-[protein] (rxn52974)
N-terminal N(alpha)-acetyl-L-valyl-[protein] (cpd42335): reaction: Acetyl-CoA + N-terminal L-valyl-[protein] <=> CoA + H+ + N-terminal N(alpha)-acetyl-L-valyl-[protein] (rxn52974)
N-terminal N(alpha)-acetyl-L-cysteinyl-[protein] (cpd42337): reaction: Acetyl-CoA + N-terminal L-cysteinyl-[protein] <=> CoA + H+ + N-terminal N(alpha)-acetyl-L-cysteinyl-[protein] (rxn52975)
N-terminal L-threonyl-[protein] (cpd42338): reaction: Acetyl-CoA + N-terminal L-threonyl-[protein] <=> CoA + H+ + N-terminal N(alpha)-acetyl-L-threonyl-[protein] (rxn52976)
N-terminal N(alpha)-acetyl-L-threonyl-[protein] (cpd42339): reaction: Acetyl-CoA + N-terminal L-threonyl-[protein] <=> CoA + H+ + N-terminal N(alpha)-acetyl-L-threonyl-[protein] (rxn52976)
N-terminal L-methionyl-L-leucyl-[protein] (cpd42340): reaction: Acetyl-CoA + N-terminal L-methionyl-L-leucyl-[protein] <=> CoA + H+ + N-terminal N(alpha)-acetyl-L-methionyl-L-leucyl-[protein] (rxn52977)
N-terminal N(alpha)-acetyl-L-methionyl-L-leucyl-[protein] (cpd42341): reaction: Acetyl-CoA + N-terminal L-methionyl-L-leucyl-[protein] <=> CoA + H+ + N-terminal N(alpha)-acetyl-L-methionyl-L-leucyl-[protein] (rxn52977)
N-terminal L-methionyl-L-isoleucyl-[protein] (cpd42342): reaction: Acetyl-CoA + N-terminal L-methionyl-L-isoleucyl-[protein] <=> CoA + H+ + N-terminal N(alpha)-acetyl-L-methionyl-L-isoleucyl-[protein] (rxn52978)
N-terminal N(alpha)-acetyl-L-methionyl-L-isoleucyl-[protein] (cpd42343): reaction: Acetyl-CoA + N-terminal L-methionyl-L-isoleucyl-[protein] <=> CoA + H+ + N-terminal N(alpha)-acetyl-L-methionyl-L-isoleucyl-[protein] (rxn52978)
N-terminal L-methionyl-L-phenylalanyl-[protein] (cpd42344): reaction: Acetyl-CoA + N-terminal L-methionyl-L-phenylalanyl-[protein] <=> CoA + H+ + N-terminal N(alpha)-acetyl-L-methionyl-L-phenylalanyl-[protein] (rxn52979)
N-terminal N(alpha)-acetyl-L-methionyl-L-phenylalanyl-[protein] (cpd42345): reaction: Acetyl-CoA + N-terminal L-methionyl-L-phenylalanyl-[protein] <=> CoA + H+ + N-terminal N(alpha)-acetyl-L-methionyl-L-phenylalanyl-[protein] (rxn52979)
N-terminal L-methionyl-L-tyrosyl-[protein] (cpd42346): reaction: Acetyl-CoA + N-terminal L-methionyl-L-tyrosyl-[protein] <=> CoA + H+ + N-terminal N(alpha)-acetyl-L-methionyl-L-tyrosyl-[protein] (rxn52980)
N-terminal N(alpha)-acetyl-L-methionyl-L-tyrosyl-[protein] (cpd42347): reaction: Acetyl-CoA + N-terminal L-methionyl-L-tyrosyl-[protein] <=> CoA + H+ + N-terminal N(alpha)-acetyl-L-methionyl-L-tyrosyl-[protein] (rxn52980)
N-terminal L-methionyl-L-tryptophyl-[protein] (cpd42348): reaction: Acetyl-CoA + N-terminal L-methionyl-L-tryptophyl-[protein] <=> CoA + H+ + N-terminal N(alpha)-acetyl-L-methionyl-L-tryptophyl-[protein] (rxn52983)
N-terminal N(alpha)-acetyl-L-methionyl-L-tryptophyl-[protein] (cpd42349): reaction: Acetyl-CoA + N-terminal L-methionyl-L-tryptophyl-[protein] <=> CoA + H+ + N-terminal N(alpha)-acetyl-L-methionyl-L-tryptophyl-[protein] (rxn52983)
N-terminal L-methionyl-L-alanyl-[protein] (cpd42350): reaction: Acetyl-CoA + N-terminal L-methionyl-L-alanyl-[protein] <=> CoA + H+ + N-terminal N(alpha)-acetyl-L-methionyl-L-alanyl-[protein] (rxn52984)
N-terminal N(alpha)-acetyl-L-methionyl-L-alanyl-[protein] (cpd42351): reaction: Acetyl-CoA + N-terminal L-methionyl-L-alanyl-[protein] <=> CoA + H+ + N-terminal N(alpha)-acetyl-L-methionyl-L-alanyl-[protein] (rxn52984)
N-terminal N(alpha)-acetyl-L-methionyl-L-seryl-[protein] (cpd42352): reaction: Acetyl-CoA + N-terminal L-methionyl-L-seryl-[protein] <=> CoA + H+ + N-terminal N(alpha)-acetyl-L-methionyl-L-seryl-[protein] (rxn52985)
N-terminal L-methionyl-L-seryl-[protein] (cpd42353): reaction: Acetyl-CoA + N-terminal L-methionyl-L-seryl-[protein] <=> CoA + H+ + N-terminal N(alpha)-acetyl-L-methionyl-L-seryl-[protein] (rxn52985)
N-terminal L-methionyl-L-valyl-[protein] (cpd42354): reaction: Acetyl-CoA + N-terminal L-methionyl-L-valyl-[protein] <=> CoA + H+ + N-terminal N(alpha)-acetyl-L-methionyl-L-valyl-[protein] (rxn52986)
N-terminal N(alpha)-acetyl-L-methionyl-L-valyl-[protein] (cpd42355): reaction: Acetyl-CoA + N-terminal L-methionyl-L-valyl-[protein] <=> CoA + H+ + N-terminal N(alpha)-acetyl-L-methionyl-L-valyl-[protein] (rxn52986)
N-terminal L-methionyl-L-threonyl-[protein] (cpd42356): reaction: Acetyl-CoA + N-terminal L-methionyl-L-threonyl-[protein] <=> CoA + H+ + N-terminal N(alpha)-acetyl-L-methionyl-L-threonyl-[protein] (rxn52987)
N-terminal N(alpha)-acetyl-L-methionyl-L-threonyl-[protein] (cpd42357): reaction: Acetyl-CoA + N-terminal L-methionyl-L-threonyl-[protein] <=> CoA + H+ + N-terminal N(alpha)-acetyl-L-methionyl-L-threonyl-[protein] (rxn52987)
N-terminal L-methionyl-L-lysyl-[protein] (cpd42358): reaction: Acetyl-CoA + N-terminal L-methionyl-L-lysyl-[protein] <=> CoA + H+ + N-terminal N(alpha)-acetyl-L-methionyl-L-lysyl-[protein] (rxn52988)
N-terminal N(alpha)-acetyl-L-methionyl-L-lysyl-[protein] (cpd42359): reaction: Acetyl-CoA + N-terminal L-methionyl-L-lysyl-[protein] <=> CoA + H+ + N-terminal N(alpha)-acetyl-L-methionyl-L-lysyl-[protein] (rxn52988)
N-terminal L-seryl-[histone H4] (cpd42360): reaction: Acetyl-CoA + N-terminal L-seryl-[histone H4] <=> CoA + H+ + N-terminal N(alpha)-acetyl-L-seryl-[histone H4] (rxn52992)
N-terminal L-seryl-[histone H2A] (cpd42361): reaction: Acetyl-CoA + N-terminal L-seryl-[histone H2A] <=> CoA + H+ + N-terminal N(alpha)-acetyl-L-seryl-[histone H2A] (rxn52993)
N-terminal N(alpha)-acetyl-L-seryl-[histone H4] (cpd42362): reaction: Acetyl-CoA + N-terminal L-seryl-[histone H4] <=> CoA + H+ + N-terminal N(alpha)-acetyl-L-seryl-[histone H4] (rxn52992)
N-terminal N(alpha)-acetyl-L-seryl-[histone H2A] (cpd42363): reaction: Acetyl-CoA + N-terminal L-seryl-[histone H2A] <=> CoA + H+ + N-terminal N(alpha)-acetyl-L-seryl-[histone H2A] (rxn52993)
N-terminal L-methionyl-[transmembrane protein] (cpd42364): reaction: Acetyl-CoA + N-terminal L-methionyl-[transmembrane protein] <=> CoA + H+ + N-terminal N(alpha)-acetyl-L-methionyl-[transmembrane protein] (rxn52994)
N-terminal N(alpha)-acetyl-L-methionyl-[transmembrane protein] (cpd42365): reaction: Acetyl-CoA + N-terminal L-methionyl-[transmembrane protein] <=> CoA + H+ + N-terminal N(alpha)-acetyl-L-methionyl-[transmembrane protein] (rxn52994)
malonamoyl-[OxyC ACP] (cpd42366): reaction: 8 H+ + 8 Malonyl-CoA + malonamoyl-[OxyC ACP] <=> 8 CoA + 8 CO2 + 18-carbamoyl-3,5,7,9,11,13,15,17-octaoxooctadecanoyl-[OxyC ACP] (rxn50797)
18-carbamoyl-3,5,7,9,11,13,15,17-octaoxooctadecanoyl-[OxyC ACP] (cpd42367): reaction: 8 H+ + 8 Malonyl-CoA + malonamoyl-[OxyC ACP] <=> 8 CoA + 8 CO2 + 18-carbamoyl-3,5,7,9,11,13,15,17-octaoxooctadecanoyl-[OxyC ACP] (rxn50797)
S-(long-chain fatty acyl)-L-cysteinyl-[protein] (cpd42372): reaction: ATP + Carboxylic acid + L-cysteinyl-[protein] <=> PPi + AMP + S-(long-chain fatty acyl)-L-cysteinyl-[protein] (rxn49328)
N-terminal L-asparaginyl-[protein] (cpd42373): reaction: H2O + H+ + N-terminal L-asparaginyl-[protein] <=> NH3 + N-terminal L-aspartyl-[protein] (rxn53002)
N-terminal L-glutaminyl-[protein] (cpd42374): reaction: H2O + N-terminal L-glutaminyl-[protein] <=> NH3 + N-terminal L-glutamyl-[protein] (rxn53003)
N(4)-(oligosaccharide-(1->4)-N-acetyl-beta-D-glucosaminyl-(1->4)-N-acetyl-beta-D-glucosaminyl)-L-asparaginy-[protein] (cpd42377): reaction: L-asparaginyl-[protein] + a dolichyl diphosphooligosaccharide <=> H+ + Dolichyl diphosphate + N(4)-(oligosaccharide-(1->4)-N-acetyl-beta-D-glucosaminyl-(1->4)-N-acetyl-beta-D-glucosaminyl)-L-asparaginy-[protein] (rxn49520)